Protein: SAFB (scaffold attachment factor B)
Species: Homo sapiens
Database: PhosphoSitePlus regulatory sites
Protein type: DNA-binding; Nuclear receptor co-regulator; RNA-binding
UniProt: Q15424

Modified sites with a known effect (3):
- K226 monomethylation: DILGETCkSEPVKEE | function: molecular association, regulation | protein binding: L3MBTL iso4 (induced) | PMID 23583077
- K231 sumoylation: TCKSEPVkEESSELE | function: molecular association, regulation | process: transcription, inhibited | protein binding: HDAC3 (induced) | PMID 21527249
- K294 sumoylation: DSLLAVVkREPAEQP | function: molecular association, regulation | process: transcription, inhibited | protein binding: HDAC3 (induced) | PMID 21527249
